Candidate Homo sapiens genes, from OCR of the figure and alias matching: PIK3CA, PIK3CD, IRS4, IRS1, IGFBP1, PIK3R4, IRS2, IGF1, PIK3CB, PIK3CG, PIK3R5, NOS3, PIK3R3, PIK3R6, AKT3, AKT2, AKT1

Caption: Schematic of proposed effects of IGFBP1 on vascular endothelial cells. IGFBP1 forms high-affinity complexes with circulating IGFs in the circulation (1) and confers dynamic regulation of IGF-I activity at the type 1 IGF receptor (2). IGF-I acts in a similar manner to insulin in endothelial cells, stimulating NO generation by activating the PI3K/Akt signaling pathway (4). In the current study, we have demonstrated that IGFBP1, which is expressed in the vascular wall as well as present in the circulation, stimulates NO production independently of IGF and the type 1 IGF receptor. Although the receptor for IGFBP1 (6) and the proximal signaling intermediaries are yet to be identified, IGFBP1-stimulated NO production is also mediated through the PI3K/Akt pathway, culminating in phosphorylation of eNOS (7) and an increase in NOS activity. In addition to direct effects on endothelial cells, IGFBP1 also enhances insulin sensitivity in endothelial cells potentially by upregulating signaling via the insulin receptor (8). It is likely that this is a chronic effect, considering that we observed enhanced insulin signaling in isolated vessels ex vivo in the absence of hIGFBP1. Enhanced NO bioavailability may contribute to the lower blood pressure, reduced atherosclerosis, and improved insulin sensitivity we observed in hIGFBP1-overexpressing mice. It is also possible that IGFBP1 improves whole-body insulin sensitivity by stimulating the PI3K/Akt pathway in canonical insulin-sensitive tissues. IRS, insulin receptor substrate.
Paper: Increasing Circulating IGFBP1 Levels Improves Insulin Sensitivity, Promotes Nitric Oxide Production, Lowers Blood Pressure, and Protects Against Atherosclerosis. Adil Rajwani, et al. Diabetes. 2012 Apr;61(4):915-924. PMC3314358, F7
Pathway figure: Proposed effects of IGFBP1 on vascular endothelial cells
